Emiola2016 - Crosstalk between the lipopolysaccharide and phospholipid pathways during outer membrane biosynthesis, (BioModels MODEL1601080000)

Compartments: compartment (size 6.7e-16)

Species
- LpxA: initial 0.00164567
- P1: initial 0. P1 is LpxA product, UDP-3-O-(beta-hydroxymyristoyl)-Nac
- UDP-GlcNac: symbol UDP_GlcNac; initial 4.95683; fixed
- LpxC: initial 0.00095419
- promoter-LpxC: symbol promoter_LpxC; initial 2.47842e-06
- P2: initial 0. P2 is LpxC product, UDP-3-O-(beta-hydroxymyristoyl)-D-glucosamine
- Beta-hydroxymyristoylACP: symbol Beta_hydroxymyristoylACP; initial 0
- ACP: initial 0.0025379; fixed
- LpxD: initial 0.00112272
- P3: initial 0. P3 is LpxD product, UDP-2,3-bis(beta-hydroxymyristoyl)-D-glucosamine
- LpxH: initial 0.00043868
- P4: initial 0. P4 is LpxH product, Lipid X
- lipidAdisaccharide: initial 0
- LpxB: initial 0.000951712
- LpxK: initial 0.00107068
- P6: initial 0. P6 is LpxK product, lipid IV(A)
- KdtA: initial 0.000379198. KdtA is also called WaaA
- promoter-KdtA: symbol promoter_KdtA; initial 2.47842e-06
- P7: initial 0. P7 is KdtA product, KDO2-lipid IV(A)
- LpxL: initial 0.00229997
- P8: initial 0. P8 is LpxL product, lauroyl-KDO2-lipid IV(A)
- LpxM: initial 0.00921971
- lipidA: initial 0
- MsbA: initial 0.000510554
- lipidA_OM: initial 0
- FtsH: initial 0.001435
- FtsH_act_lpxc: initial 0
- FtsH_act_kdta: initial 0
- CMP-KDO: symbol CMP_KDO; initial 4.95683; fixed
- lipidA_un: initial 0
- b-oh-10: symbol b_oh_10; initial 0
- trans-10: symbol trans_10; initial 0
- FabA: initial 0.0579949
- FabZ: initial 0.00825313
- C10:1: symbol C10_1; initial 0
- C10: initial 0
- FabI: initial 0.0309802
- FabB: initial 0.0354414
- ketoacyl-12: symbol ketoacyl_12; initial 0
- FabF: initial 0.00317237
- B-OH-12: symbol B_OH_12; initial 0
- FabG: initial 0.0342021
- trans-12: symbol trans_12; initial 0
- C12: initial 0
- ketoacyl-12:1: symbol ketoacyl_12_1; initial 0
- B-OH-12:1: symbol B_OH_12_1; initial 0
- trans-12:1: symbol trans_12_1; initial 0
- C12:1: symbol C12_1; initial 0
- ketoacyl-14: symbol ketoacyl_14; initial 0
- trans-14: symbol trans_14; initial 0
- C14: initial 0
- ketoacyl-14:1: symbol ketoacyl_14_1; initial 0
- B-OH-14:1: symbol B_OH_14_1; initial 0
- trans-14:1: symbol trans_14_1; initial 0
- C14:1: symbol C14_1; initial 0
- ketoacyl-16: symbol ketoacyl_16; initial 0
- B-OH-16: symbol B_OH_16; initial 0
- trans-16: symbol trans_16; initial 0
- C16: initial 0
- ketoacyl-16:1: symbol ketoacyl_16_1; initial 0
- B-OH-16:1: symbol B_OH_16_1; initial 0
- trans-16:1: symbol trans_16_1; initial 0
- C16:1: symbol C16_1; initial 0
- ketoacyl-18:1: symbol ketoacyl_18_1; initial 0
- B-OH-18:1: symbol B_OH_18_1; initial 0
- trans-18:1: symbol trans_18_1; initial 0
- C18:1: symbol C18_1; initial 0
- PlsB: initial 0.00346978
- G3P: initial 2.47842; fixed
- PlsC: initial 0.0104093
- palmitic: initial 0
- vaccenic: initial 0
- palmitoleic: initial 0
- LpxK_act: initial 0
- proA_unreg: initial 2.47842e-06; fixed
- FadR*: symbol FadR; initial 0
- proA: initial 2.47842e-06
- FabR*: symbol FabR; initial 0
- FabR: symbol FabR_0; initial 0.000731133
- FadR/proA: symbol FadR_proA; initial 0
- inact_proA1: initial 0
- inact_proA2: initial 0
- FabH: initial 0.00327151
- acetyl-CoA: symbol acetyl_CoA; initial 4.95683; fixed
- FadR: symbol FadR_0; initial 0.000731133
- proB_unreg: initial 2.47842e-06; fixed
- FadR/proB: symbol FadR_proB; initial 0
- proB: initial 2.47842e-06
- inact_proB1: initial 0
- inact_proB2: initial 0

Reactions
1. LpxA_forward: UDP-GlcNac + Beta-hydroxymyristoylACP => P1 + ACP
   modifiers: LpxA (raises the rate), UDP-GlcNac, Beta-hydroxymyristoylACP
   rate = compartment * bi_irre__HMM(LpxA, kcat, UDP_GlcNac, Beta_hydroxymyristoylACP, Kma, Kmb)
   with kcat = 7.17, Kma = 0.82, Kmb = 0.0016
2. LpxA_reverse: P1 + ACP => UDP-GlcNac + Beta-hydroxymyristoylACP
   modifiers: LpxA (raises the rate), P1, ACP
   rate = compartment * bi_irre__HMM(LpxA, kcat, P1, ACP, Kma, Kmb)
   with kcat = 717, Kma = 0.82, Kmb = 0.0016
3. LpxC: P1 => P2
   modifiers: LpxC (raises the rate), P1
   rate = compartment * HMM(kcat, LpxC, P1, Km)
   with kcat = 3.3, Km = 0.00019
4. LpxC_translate: promoter-LpxC => promoter-LpxC + LpxC
   modifier: promoter-LpxC
   rate = compartment * k1 * promoter_LpxC
   with k1 = 0.148
5. LpxC_degrade: LpxC => (nothing)
   modifier: LpxC
   rate = compartment * k1 * LpxC
   with k1 = 9.62e-05
6. LpxH: P3 => P4
   modifiers: P4, LpxH (raises the rate), P3
   rate = compartment * non_comp_inhibition(P3, Km, P4, Ki, LpxH, kcat)
   with Km = 0.0617, Ki = 0.015, kcat = 47
7. LpxB: P3 + P4 => lipidAdisaccharide
   modifiers: LpxB (raises the rate), P3, P4
   rate = compartment * bi_irre__HMM(LpxB, kcat, P3, P4, Kma, Kmb)
   with kcat = 129, Kma = 0.287, Kmb = 0.381
8. LpxK: lipidAdisaccharide => P6
   modifiers: LpxK_act (raises the rate), lipidAdisaccharide
   rate = compartment * HMM(kcat, LpxK_act, lipidAdisaccharide, Km)
   with kcat = 2.1, Km = 0.04
9. KdtA_translate: promoter-KdtA => promoter-KdtA + KdtA
   modifier: promoter-KdtA
   rate = compartment * k1 * promoter_KdtA
   with k1 = 0.176
10. KdtA_degrade: KdtA => (nothing)
   modifier: KdtA
   rate = compartment * k1 * KdtA
   with k1 = 0.00018
11. KdtA: CMP-KDO + P6 => P7
   modifiers: KdtA (raises the rate), lipidA (lowers the rate), CMP-KDO, P6
   rate = compartment * bi_non_comp_inh__KdtA(KdtA, kcat, lipidA, ki, CMP_KDO, P6, Kma, Kmb)
   with kcat = 16.7, ki = 0.315, Kma = 0.088, Kmb = 0.052
12. LpxL: P7 => P8 + ACP
   modifiers: LpxL (raises the rate), P7
   rate = compartment * HMM(kcat, LpxL, P7, Km)
   with kcat = 131, Km = 0.015
13. LpxM: P8 => lipidA + ACP
   modifiers: LpxM (raises the rate), P8
   rate = compartment * HMM(kcat, LpxM, P8, Km)
   with kcat = 0.6, Km = 0.00275
14. MsbA: lipidA => lipidA_OM
   modifiers: MsbA (raises the rate), lipidA
   rate = compartment * HMM(kcat, MsbA, lipidA, Km)
   with kcat = 166, Km = 0.021
15. LpxC_proteolysis: LpxC + FtsH_act_lpxc => FtsH_act_lpxc
   modifiers: LpxC, FtsH_act_lpxc
   rate = compartment * k1 * LpxC * FtsH_act_lpxc
   with k1 = 2.015
16. FtsH_activate_LpxC: FtsH + lipidAdisaccharide => FtsH_act_lpxc + lipidAdisaccharide
   modifiers: FtsH, lipidAdisaccharide
   rate = compartment * k1 * FtsH * lipidAdisaccharide
   with k1 = 0.14
17. FtsH_activate_KdtA: FtsH + lipidA => FtsH_act_kdta + lipidA
   modifiers: FtsH, lipidA
   rate = compartment * k1 * FtsH * lipidA
   with k1 = 32.3
18. KdtA_proteolysis: KdtA + FtsH_act_kdta => FtsH_act_kdta
   modifiers: KdtA, FtsH_act_kdta
   rate = compartment * k1 * KdtA * FtsH_act_kdta
   with k1 = 6.8
19. LpxD: P2 + Beta-hydroxymyristoylACP => P3 + ACP
   modifiers: LpxD (raises the rate), P2, Beta-hydroxymyristoylACP, P3
   rate = compartment * bi_non_competitive_inhi(LpxD, kcat, P2, Beta_hydroxymyristoylACP, Kma, Kmb, P3, ki)
   with kcat = 23, Kma = 0.0025, Kmb = 0.0032, ki = 0.0094
20. KdtA_alternate: CMP-KDO + lipidA => lipidA_un
   modifiers: KdtA (raises the rate), CMP-KDO, lipidA
   rate = compartment * bi_irre__HMM(KdtA, kcat, CMP_KDO, lipidA, Kma, Kmb)
   with kcat = 1.9, Kma = 0.088, Kmb = 0.052
21. FtsH_inactive_LpxC: FtsH_act_lpxc => FtsH
   modifier: FtsH_act_lpxc
   rate = compartment * k1 * FtsH_act_lpxc
   with k1 = 0.1
22. FtsH_inactive_KdtA: FtsH_act_kdta => FtsH
   modifier: FtsH_act_kdta
   rate = compartment * k1 * FtsH_act_kdta
   with k1 = 0.1
23. FabA_C10: b-oh-10 <=> trans-10
   modifiers: FabA (raises the rate), b-oh-10, trans-10
   rate = compartment * michaelis_menten_rever(b_oh_10, Kms, trans_10, Kmp, FabA, kcatf, kcatr)
   with Kms = 1.7, Kmp = 1.7, kcatf = 5.4, kcatr = 18.6
24. FabZ_C10: b-oh-10 <=> trans-10
   modifiers: FabZ (raises the rate), b-oh-10, trans-10
   rate = compartment * michaelis_menten_rever(b_oh_10, Kms, trans_10, Kmp, FabZ, kcatf, kcatr)
   with Kms = 5.5e-05, Kmp = 5.5e-05, kcatf = 2.65, kcatr = 9.14
25. FabA_isomerase: trans-10 <=> C10:1
   modifiers: FabA (raises the rate), trans-10, C10:1
   rate = compartment * michaelis_menten_rever(trans_10, Kms, C10_1, Kmp, FabA, kcatf, kcatr)
   with Kms = 0.0001, Kmp = 0.5, kcatf = 1.65, kcatr = 11.75
26. FabI_C10: trans-10 => C10
   modifiers: C16 (lowers the rate), FabI (raises the rate), trans-10
   rate = compartment * non_comp_inhibition(trans_10, Km, C16, Ki, FabI, kcat)
   with Km = 0.01, Ki = 0.035, kcat = 20.6
27. FabI_C14: trans-14 => C14
   modifiers: C16 (lowers the rate), FabI (raises the rate), trans-14
   rate = compartment * non_comp_inhibition(trans_14, Km, C16, Ki, FabI, kcat)
   with Km = 0.0033, Ki = 0.035, kcat = 15
28. FabB_C12:1: C12:1 <=> ketoacyl-14:1
   modifiers: FabB (raises the rate), C12:1, ketoacyl-14:1
   rate = compartment * michaelis_menten_rever(C12_1, Kms, ketoacyl_14_1, Kmp, FabB, kcatf, kcatr)
   with Kms = 0.028, Kmp = 0.028, kcatf = 3.9, kcatr = 0.43
29. FabG_C14:1: ketoacyl-14:1 <=> B-OH-14:1
   modifiers: FabG (raises the rate), ketoacyl-14:1, B-OH-14:1
   rate = compartment * michaelis_menten_rever(ketoacyl_14_1, Kms, B_OH_14_1, Kmp, FabG, kcatf, kcatr)
   with Kms = 0.01, Kmp = 0.01, kcatf = 1232, kcatr = 536
30. FabZ_C14:1: B-OH-14:1 <=> trans-14:1
   modifiers: FabZ (raises the rate), B-OH-14:1, trans-14:1
   rate = compartment * michaelis_menten_rever(B_OH_14_1, Kms, trans_14_1, Kmp, FabZ, kcatf, kcatr)
   with Kms = 5.5e-05, Kmp = 5.5e-05, kcatf = 1.59, kcatr = 1.59
31. FabI_C14:1: trans-14:1 => C14:1
   modifiers: C16 (lowers the rate), FabI (raises the rate), trans-14:1
   rate = compartment * non_comp_inhibition(trans_14_1, Km, C16, Ki, FabI, kcat)
   with Km = 0.0033, Ki = 0.035, kcat = 15
32. FabB_C10: C10 <=> ketoacyl-12
   modifiers: FabB (raises the rate), C10, ketoacyl-12
   rate = compartment * michaelis_menten_rever(C10, Kms, ketoacyl_12, Kmp, FabB, kcatf, kcatr)
   with Kms = 0.022, Kmp = 0.022, kcatf = 3.4, kcatr = 0.38
33. FabF_C10: C10 <=> ketoacyl-12
   modifiers: FabF (raises the rate), C10, ketoacyl-12
   rate = compartment * michaelis_menten_rever(C10, Kms, ketoacyl_12, Kmp, FabF, kcatf, kcatr)
   with Kms = 0.068, Kmp = 0.068, kcatf = 3, kcatr = 1.6
34. FabG_C12: ketoacyl-12 <=> B-OH-12
   modifiers: FabG (raises the rate), ketoacyl-12, B-OH-12
   rate = compartment * michaelis_menten_rever(ketoacyl_12, Kms, B_OH_12, Kmp, FabG, kcatf, kcatr)
   with Kms = 0.01, Kmp = 0.01, kcatf = 1232, kcatr = 536
35. FabA_C12: B-OH-12 <=> trans-12
   modifiers: FabA (raises the rate), B-OH-12, trans-12
   rate = compartment * michaelis_menten_rever(B_OH_12, Kms, trans_12, Kmp, FabA, kcatf, kcatr)
   with Kms = 1.7, Kmp = 1.7, kcatf = 4, kcatr = 4
36. FabZ_C12: B-OH-12 <=> trans-12
   modifiers: FabZ (raises the rate), B-OH-12, trans-12
   rate = compartment * michaelis_menten_rever(B_OH_12, Kms, trans_12, Kmp, FabZ, kcatf, kcatr)
   with Kms = 5.5e-05, Kmp = 5.5e-05, kcatf = 1.59, kcatr = 1.59
37. FabI_C12: trans-12 => C12
   modifiers: C16 (lowers the rate), FabI (raises the rate), trans-12
   rate = compartment * non_comp_inhibition(trans_12, Km, C16, Ki, FabI, kcat)
   with Km = 0.0033, Ki = 0.035, kcat = 15
38. FabB_C10:1: C10:1 <=> ketoacyl-12:1
   modifiers: FabB (raises the rate), C10:1, ketoacyl-12:1
   rate = compartment * michaelis_menten_rever(C10_1, Kms, ketoacyl_12_1, Kmp, FabB, kcatf, kcatr)
   with Kms = 0.012, Kmp = 0.012, kcatf = 0.31, kcatr = 1.6
39. FabG_C12:1: ketoacyl-12:1 <=> B-OH-12:1
   modifiers: FabG (raises the rate), ketoacyl-12:1, B-OH-12:1
   rate = compartment * michaelis_menten_rever(ketoacyl_12_1, Kms, B_OH_12_1, Kmp, FabG, kcatf, kcatr)
   with Kms = 0.01, Kmp = 0.01, kcatf = 1232, kcatr = 536
40. FabZ_C12:1: B-OH-12:1 <=> trans-12:1
   modifiers: FabZ (raises the rate), B-OH-12:1, trans-12:1
   rate = compartment * michaelis_menten_rever(B_OH_12_1, Kms, trans_12_1, Kmp, FabZ, kcatf, kcatr)
   with Kms = 5.5e-05, Kmp = 5.5e-05, kcatf = 1.59, kcatr = 1.59
41. FabI_C12:1: trans-12:1 => C12:1
   modifiers: C16 (lowers the rate), FabI (raises the rate), trans-12:1
   rate = compartment * non_comp_inhibition(trans_12_1, Km, C16, Ki, FabI, kcat)
   with Km = 0.0033, Ki = 0.035, kcat = 15
42. FabB_C12: C12 <=> ketoacyl-14
   modifiers: FabB (raises the rate), C12, ketoacyl-14
   rate = compartment * michaelis_menten_rever(C12, Kms, ketoacyl_14, Kmp, FabB, kcatf, kcatr)
   with Kms = 0.022, Kmp = 0.022, kcatf = 3.4, kcatr = 0.38
43. FabF_C12: C12 <=> ketoacyl-14
   modifiers: FabF (raises the rate), C12, ketoacyl-14
   rate = compartment * michaelis_menten_rever(C12, Kms, ketoacyl_14, Kmp, FabF, kcatf, kcatr)
   with Kms = 0.068, Kmp = 0.068, kcatf = 2.7, kcatr = 1.45
44. FabG_C14: ketoacyl-14 <=> Beta-hydroxymyristoylACP
   modifiers: FabG (raises the rate), ketoacyl-14, Beta-hydroxymyristoylACP
   rate = compartment * michaelis_menten_rever(ketoacyl_14, Kms, Beta_hydroxymyristoylACP, Kmp, FabG, kcatf, kcatr)
   with Kms = 0.01, Kmp = 0.01, kcatf = 1232, kcatr = 536
45. FabA_C14: Beta-hydroxymyristoylACP <=> trans-14
   modifiers: FabA (raises the rate), Beta-hydroxymyristoylACP, trans-14
   rate = compartment * michaelis_menten_rever(Beta_hydroxymyristoylACP, Kms, trans_14, Kmp, FabA, kcatf, kcatr)
   with Kms = 1.7, Kmp = 1.7, kcatf = 0.53, kcatr = 0.53
46. FabZ_C14: Beta-hydroxymyristoylACP <=> trans-14
   modifiers: FabZ (raises the rate), Beta-hydroxymyristoylACP, trans-14
   rate = compartment * michaelis_menten_rever(Beta_hydroxymyristoylACP, Kms, trans_14, Kmp, FabZ, kcatf, kcatr)
   with Kms = 5.5e-05, Kmp = 5.5e-05, kcatf = 0.53, kcatr = 0.53
47. FabB_C14: C14 <=> ketoacyl-16
   modifiers: FabB (raises the rate), C14, ketoacyl-16
   rate = compartment * michaelis_menten_rever(C14, Kms, ketoacyl_16, Kmp, FabB, kcatf, kcatr)
   with Kms = 0.071, Kmp = 0.071, kcatf = 2.1, kcatr = 0.23
48. FabA_C16: B-OH-16 <=> trans-16
   modifiers: FabA (raises the rate), B-OH-16, trans-16
   rate = compartment * michaelis_menten_rever(B_OH_16, Kms, trans_16, Kmp, FabA, kcatf, kcatr)
   with Kms = 1.7, Kmp = 1.7, kcatf = 0.53, kcatr = 0.53
49. FabZ_C16: B-OH-16 <=> trans-16
   modifiers: FabZ (raises the rate), B-OH-16, trans-16
   rate = compartment * michaelis_menten_rever(B_OH_16, Kms, trans_16, Kmp, FabZ, kcatf, kcatr)
   with Kms = 5.5e-05, Kmp = 5.5e-05, kcatf = 1.06, kcatr = 1.06
50. FabI_C16: trans-16 => C16
   modifiers: C16, FabI (raises the rate), trans-16
   rate = compartment * non_comp_inhibition(trans_16, Km, C16, Ki, FabI, kcat)
   with Km = 0.0033, Ki = 0.035, kcat = 15
51. FabB_C14:1: C14:1 <=> ketoacyl-16:1
   modifiers: FabB (raises the rate), C14:1, ketoacyl-16:1
   rate = compartment * michaelis_menten_rever(C14_1, Kms, ketoacyl_16_1, Kmp, FabB, kcatf, kcatr)
   with Kms = 0.027, Kmp = 0.027, kcatf = 4.14, kcatr = 0.46
52. FabF_C14:1: C14:1 <=> ketoacyl-16:1
   modifiers: FabF (raises the rate), C14:1, ketoacyl-16:1
   rate = compartment * michaelis_menten_rever(C14_1, Kms, ketoacyl_16_1, Kmp, FabF, kcatf, kcatr)
   with Kms = 0.06, Kmp = 0.06, kcatf = 2.49, kcatr = 1.34
53. FabG_C16:1: ketoacyl-16:1 <=> B-OH-16:1
   modifiers: FabG (raises the rate), ketoacyl-16:1, B-OH-16:1
   rate = compartment * michaelis_menten_rever(ketoacyl_16_1, Kms, B_OH_16_1, Kmp, FabG, kcatf, kcatr)
   with Kms = 0.01, Kmp = 0.01, kcatf = 1232, kcatr = 536
54. FabZ_C16:1: B-OH-16:1 <=> trans-16:1
   modifiers: FabZ (raises the rate), B-OH-16:1, trans-16:1
   rate = compartment * michaelis_menten_rever(B_OH_16_1, Kms, trans_16_1, Kmp, FabZ, kcatf, kcatr)
   with Kms = 5.5e-05, Kmp = 5.5e-05, kcatf = 3.18, kcatr = 3.18
55. FabI_C16:1: trans-16:1 => C16:1
   modifiers: C16 (lowers the rate), FabI (raises the rate), trans-16:1
   rate = compartment * non_comp_inhibition(trans_16_1, Km, C16, Ki, FabI, kcat)
   with Km = 0.0033, Ki = 0.035, kcat = 15
56. FabF_C14: C14 <=> ketoacyl-16
   modifiers: FabF (raises the rate), C14, ketoacyl-16
   rate = compartment * michaelis_menten_rever(C14, Kms, ketoacyl_16, Kmp, FabF, kcatf, kcatr)
   with Kms = 0.068, Kmp = 0.068, kcatf = 0.83, kcatr = 0.45
57. FabG_C16: ketoacyl-16 <=> B-OH-16
   modifiers: FabG (raises the rate), ketoacyl-16, B-OH-16
   rate = compartment * michaelis_menten_rever(ketoacyl_16, Kms, B_OH_16, Kmp, FabG, kcatf, kcatr)
   with Kms = 0.01, Kmp = 0.01, kcatf = 1232, kcatr = 536
58. FabF_C16:1: C16:1 <=> ketoacyl-18:1
   modifiers: FabF (raises the rate), C16:1, ketoacyl-18:1
   rate = compartment * michaelis_menten_rever(C16_1, Kms, ketoacyl_18_1, Kmp, FabF, kcatf, kcatr)
   with Kms = 0.017, Kmp = 0.017, kcatf = 6.74, kcatr = 3.6
59. FabG_C18:1: ketoacyl-18:1 <=> B-OH-18:1
   modifiers: FabG (raises the rate), ketoacyl-18:1, B-OH-18:1
   rate = compartment * michaelis_menten_rever(ketoacyl_18_1, Kms, B_OH_18_1, Kmp, FabG, kcatf, kcatr)
   with Kms = 0.01, Kmp = 0.01, kcatf = 1232, kcatr = 536
60. FabZ_C18:1: B-OH-18:1 <=> trans-18:1
   modifiers: FabZ (raises the rate), B-OH-18:1, trans-18:1
   rate = compartment * michaelis_menten_rever(B_OH_18_1, Kms, trans_18_1, Kmp, FabZ, kcatf, kcatr)
   with Kms = 5.5e-05, Kmp = 5.5e-05, kcatf = 3.18, kcatr = 3.18
61. FabI_C18:1: trans-18:1 => C18:1
   modifiers: C16 (lowers the rate), FabI (raises the rate), trans-18:1
   rate = compartment * non_comp_inhibition(trans_18_1, Km, C16, Ki, FabI, kcat)
   with Km = 0.0033, Ki = 0.035, kcat = 15
62. PlsB_C16: C16 + G3P => palmitic
   modifiers: PlsB (raises the rate), C16, G3P
   rate = compartment * bi_irre__HMM(PlsB, kcat, C16, G3P, Kma, Kmb)
   with kcat = 13.2, Kma = 0.015, Kmb = 0.14
63. PlsB_C18:1: C18:1 + G3P => vaccenic
   modifiers: PlsB (raises the rate), C18:1, G3P
   rate = compartment * bi_irre__HMM(PlsB, kcat, C18_1, G3P, Kma, Kmb)
   with kcat = 11.76, Kma = 0.025, Kmb = 0.14
64. PlsC_C16:1: C16:1 + G3P => palmitoleic
   modifiers: PlsC (raises the rate), C16:1, G3P
   rate = compartment * bi_irre__HMM(PlsC, kcat, C16_1, G3P, Kma, Kmb)
   with kcat = 4.4, Kma = 0.012, Kmb = 0.7
65. PlsC_C18:1: C18:1 + G3P => vaccenic
   modifiers: PlsC (raises the rate), C18:1, G3P
   rate = compartment * bi_irre__HMM(PlsC, kcat, C18_1, G3P, Kma, Kmb)
   with kcat = 7.6, Kma = 0.025, Kmb = 0.7
66. ACTIVATION_LpxK: LpxK <=> LpxK_act
   modifiers: LpxK, LpxK_act
   rate = compartment * (LpxK_activation * LpxK - LpxK_inactivation * LpxK_act)
67. FabA_constitutive_expression: proA_unreg => proA_unreg + FabA
   modifier: proA_unreg
   rate = compartment * k1 * proA_unreg
   with k1 = 5.2
68. FabA_regulated_expression: FadR/proA => FabA + FadR/proA
   modifier: FadR/proA
   rate = compartment * k1 * FadR_proA
   with k1 = 31.2
69. FabA_repression_by_FabR_1: proA <=> inact_proA1
   modifiers: proA, inact_proA1
   rate = compartment * (FabR_1 * proA - k2 * inact_proA1)
   with k2 = 90
70. FabA_degradation: FabA => (nothing)
   modifier: FabA
   rate = compartment * k1 * FabA
   with k1 = 0.0005555
71. FabR_activation: FabR <=> FabR*
   modifiers: FabR, FabR*
   rate = compartment * (FabR_activation * FabR_0 - FabR_deactivation * FabR)
72. FabA_promoter_activation: proA <=> FadR/proA
   modifiers: proA, FadR/proA
   rate = compartment * (FadR_active * proA - k2 * FadR_proA)
   with k2 = 0.1
73. FabA_repression_by_FabR_2: FadR/proA <=> inact_proA2
   modifiers: FadR/proA, inact_proA2
   rate = compartment * (FabR_1 * FadR_proA - k2 * inact_proA2)
   with k2 = 90
74. FabH: acetyl-CoA => b-oh-10
   modifiers: FabH (raises the rate), C16 (lowers the rate), C18:1 (lowers the rate), acetyl-CoA
   rate = compartment * FabI_equation(acetyl_CoA, Km, Ki, FabH, kcat, C16, kip, C18_1)
   with Km = 0.04, Ki = 0.067, kcat = 12, kip = 0.1
75. FadR_activation: FadR <=> FadR*
   modifiers: FadR, FadR*
   rate = compartment * (k1 * FadR_0 - k2 * FadR)
   with k1 = 0.054, k2 = 0.1
76. FabB_constitutive_expression: proB_unreg => proB_unreg + FabB
   modifier: proB_unreg
   rate = compartment * k1 * proB_unreg
   with k1 = 7.945
77. FabB_degradation: FabB => (nothing)
   modifier: FabB
   rate = compartment * k1 * FabB
   with k1 = 0.0005556
78. FabB_promoter_activation: proB <=> FadR/proB
   modifiers: proB, FadR/proB
   rate = compartment * (FadR_active_FabB * proB - k2 * FadR_proB)
   with k2 = 0.1
79. FabB_regulated_expression: FadR/proB => FabB + FadR/proB
   modifier: FadR/proB
   rate = compartment * k1 * FadR_proB
   with k1 = 11.12
80. FabB_repression_by_FabR1: proB <=> inact_proB1
   modifiers: proB, inact_proB1
   rate = compartment * (FabR_1 * proB - k2 * inact_proB1)
   with k2 = 2
81. FabB_repression_by_FabR_2: FadR/proB <=> inact_proB2
   modifiers: FadR/proB, inact_proB2
   rate = compartment * (FabR_1 * FadR_proB - k2 * inact_proB2)
   with k2 = 2

Rules and equations
- FabR_activation = vaccenic + palmitoleic
- FabR_1 = FabR * quantity_to_number_factor * compartment
- FadR_active = FadR * quantity_to_number_factor * compartment * 0.0014
- FabR_deactivation = palmitic
- LpxK_activation = 0.0064 * (1 + (vaccenic + palmitoleic) / 0.0094)
- LpxK_inactivation = palmitic * 0.0034
- FadR_active_FabB = FadR * quantity_to_number_factor * compartment * 0.001
- d(UDP_GlcNac)/dt = 0
- d(ACP)/dt = 0
- d(CMP_KDO)/dt = 0
- d(G3P)/dt = 0

Functions
- bi_non_competitive_inhi(E, kcat, A, B, Kma, Kmb, I, ki) = E * kcat / (1 + I / ki) * A * B / (Kma * Kmb + A * Kmb + B * Kma + A * B)
- non_comp_inhibition(substrate, Km, Inhibitor, Ki, E, kcat) = E * kcat * substrate / ((Km + substrate) * (1 + Inhibitor / Ki))
- FabI_equation(substrate, Km, Ki, E, kcat, inhibitor, kip, inhibitor1) = E * kcat * substrate / ((Km + substrate) * (1 + inhibitor1 / Ki) * (1 + inhibitor / kip))
- michaelis_menten_rever(substrate, Kms, product, Kmp, E, kcatf, kcatr) = (E * kcatf * substrate / Kms - E * kcatr * product / Kmp) / (1 + substrate / Kms + product / Kmp)
- HMM(kcat, E, substrate, Km) = kcat * E * substrate / (Km + substrate)
- bi_irre__HMM(E, kcat, A, B, Kma, Kmb) = E * kcat * A * B / (Kma * Kmb + A * Kmb + B * Kma + A * B)
- bi_non_comp_inh__KdtA(E, kcat, I, ki, A, B, Kma, Kmb) = E * kcat / (1 + I / ki) * A * B / (Kma * Kmb + A * Kmb + B * Kma + A * B)

Parameters
quantity_to_number_factor (quantity to number factor) = 6.02214e+20